1-Methyl-4-phenyl-1,2,3,6-tetrahydropyridine (part 2 of 8)
Mus musculus, Comparative Toxicogenomics Database, MeSH D015632

- TGM2 protein affects the reaction [1-Methyl-4-phenyl-1,2,3,6-tetrahydropyridine results in increased expression of CCR2 protein] (PMID 30195017)
- [Nicotine co-treated with 1-Methyl-4-phenyl-1,2,3,6-tetrahydropyridine] results in decreased expression of CD151 mRNA (PMID 20230807)
- Nicotine inhibits the reaction [1-Methyl-4-phenyl-1,2,3,6-tetrahydropyridine results in decreased expression of CD151 mRNA] (PMID 20230807)
- [Nicotine co-treated with 1-Methyl-4-phenyl-1,2,3,6-tetrahydropyridine] results in increased expression of CD44 mRNA (PMID 20230807)
- Nicotine inhibits the reaction [1-Methyl-4-phenyl-1,2,3,6-tetrahydropyridine results in increased expression of CD44 mRNA] (PMID 20230807)
- 2-cyano-3,12-dioxooleana-1,9(11)-dien-28-oic acid ethyl amide inhibits the reaction [1-Methyl-4-phenyl-1,2,3,6-tetrahydropyridine results in increased expression of CD68 mRNA] (PMID 22746536)
- (2-cyano-3,12-dioxooleana-1,9-dien-28-oic acid) trifluoroethylamide inhibits the reaction [1-Methyl-4-phenyl-1,2,3,6-tetrahydropyridine results in increased expression of CD68 mRNA] (PMID 22746536)
- Dimethyl Fumarate inhibits the reaction [1-Methyl-4-phenyl-1,2,3,6-tetrahydropyridine results in increased expression of CD68 mRNA] (PMID 27277809)
- [Nicotine co-treated with 1-Methyl-4-phenyl-1,2,3,6-tetrahydropyridine] results in decreased expression of CD9 mRNA (PMID 20230807)
- Nicotine inhibits the reaction [1-Methyl-4-phenyl-1,2,3,6-tetrahydropyridine results in increased expression of CD9 mRNA] (PMID 20230807)
- [Nicotine co-treated with 1-Methyl-4-phenyl-1,2,3,6-tetrahydropyridine] results in decreased expression of CDC42 mRNA (PMID 20230807)
- Nicotine inhibits the reaction [1-Methyl-4-phenyl-1,2,3,6-tetrahydropyridine results in increased expression of CDC42 mRNA] (PMID 20230807)
- [Caffeine co-treated with 1-Methyl-4-phenyl-1,2,3,6-tetrahydropyridine] results in increased expression of CDH11 mRNA (PMID 20230807)
- Caffeine inhibits the reaction [1-Methyl-4-phenyl-1,2,3,6-tetrahydropyridine results in decreased expression of CDH11 mRNA] (PMID 20230807)
- [Nicotine co-treated with 1-Methyl-4-phenyl-1,2,3,6-tetrahydropyridine] results in decreased expression of CDH11 mRNA (PMID 20230807)
- Nicotine inhibits the reaction [1-Methyl-4-phenyl-1,2,3,6-tetrahydropyridine results in decreased expression of CDH11 mRNA] (PMID 20230807)
- [Caffeine co-treated with 1-Methyl-4-phenyl-1,2,3,6-tetrahydropyridine] results in increased expression of CETN3 mRNA (PMID 20230807)
- Caffeine inhibits the reaction [1-Methyl-4-phenyl-1,2,3,6-tetrahydropyridine results in increased expression of CETN3 mRNA] (PMID 20230807)
- [Nicotine co-treated with 1-Methyl-4-phenyl-1,2,3,6-tetrahydropyridine] results in increased expression of CETN3 mRNA (PMID 20230807)
- Nicotine inhibits the reaction [1-Methyl-4-phenyl-1,2,3,6-tetrahydropyridine results in increased expression of CETN3 mRNA] (PMID 20230807)
- Nicotine inhibits the reaction [1-Methyl-4-phenyl-1,2,3,6-tetrahydropyridine results in decreased expression of CHRNA4 protein] (PMID 19594327)
- CIB1 gene mutant form promotes the reaction [1-Methyl-4-phenyl-1,2,3,6-tetrahydropyridine results in increased phosphorylation of MAP3K5 protein] (PMID 28939911)
- CIB1 gene mutant form results in increased susceptibility to 1-Methyl-4-phenyl-1,2,3,6-tetrahydropyridine (PMID 28939911)
- [Nicotine co-treated with 1-Methyl-4-phenyl-1,2,3,6-tetrahydropyridine] results in increased expression of CIB1 mRNA (PMID 20230807)
- Nicotine inhibits the reaction [1-Methyl-4-phenyl-1,2,3,6-tetrahydropyridine results in increased expression of CIB1 mRNA] (PMID 20230807)
- [Caffeine co-treated with 1-Methyl-4-phenyl-1,2,3,6-tetrahydropyridine] results in increased expression of CKMT1 mRNA (PMID 20230807)
- Caffeine promotes the reaction [1-Methyl-4-phenyl-1,2,3,6-tetrahydropyridine results in increased expression of CKMT1 mRNA] (PMID 20230807)
- [Nicotine co-treated with 1-Methyl-4-phenyl-1,2,3,6-tetrahydropyridine] results in decreased expression of CKMT1 mRNA (PMID 20230807)
- Nicotine inhibits the reaction [1-Methyl-4-phenyl-1,2,3,6-tetrahydropyridine results in increased expression of CKMT1 mRNA] (PMID 20230807)
- [Nicotine co-treated with 1-Methyl-4-phenyl-1,2,3,6-tetrahydropyridine] results in increased expression of CLCA2 mRNA (PMID 20230807)
- Nicotine inhibits the reaction [1-Methyl-4-phenyl-1,2,3,6-tetrahydropyridine results in decreased expression of CLCA2 mRNA] (PMID 20230807)
- [Caffeine co-treated with 1-Methyl-4-phenyl-1,2,3,6-tetrahydropyridine] results in decreased expression of CLSTN1 mRNA (PMID 20230807)
- Caffeine inhibits the reaction [1-Methyl-4-phenyl-1,2,3,6-tetrahydropyridine results in decreased expression of CLSTN1 mRNA] (PMID 20230807)
- [Nicotine co-treated with 1-Methyl-4-phenyl-1,2,3,6-tetrahydropyridine] results in decreased expression of CLSTN1 mRNA (PMID 20230807)
- Nicotine inhibits the reaction [1-Methyl-4-phenyl-1,2,3,6-tetrahydropyridine results in decreased expression of CLSTN1 mRNA] (PMID 20230807)
- [Caffeine co-treated with 1-Methyl-4-phenyl-1,2,3,6-tetrahydropyridine] results in increased expression of CNN2 mRNA (PMID 20230807)
- Caffeine inhibits the reaction [1-Methyl-4-phenyl-1,2,3,6-tetrahydropyridine results in increased expression of CNN2 mRNA] (PMID 20230807)
- [Nicotine co-treated with 1-Methyl-4-phenyl-1,2,3,6-tetrahydropyridine] results in increased expression of CNN2 mRNA (PMID 20230807)
- Nicotine inhibits the reaction [1-Methyl-4-phenyl-1,2,3,6-tetrahydropyridine results in increased expression of CNN2 mRNA] (PMID 20230807)
- AM 1241 inhibits the reaction [1-Methyl-4-phenyl-1,2,3,6-tetrahydropyridine results in decreased expression of CNR1 mRNA] (PMID 28978077)
- AM 1241 inhibits the reaction [1-Methyl-4-phenyl-1,2,3,6-tetrahydropyridine results in decreased expression of CNR1 protein] (PMID 28978077)
- AM 1241 inhibits the reaction [1-Methyl-4-phenyl-1,2,3,6-tetrahydropyridine results in decreased expression of CNR2 mRNA] (PMID 28978077)
- AM 1241 inhibits the reaction [1-Methyl-4-phenyl-1,2,3,6-tetrahydropyridine results in decreased expression of CNR2 protein] (PMID 28978077)
- [Caffeine co-treated with 1-Methyl-4-phenyl-1,2,3,6-tetrahydropyridine] results in increased expression of COL1A1 mRNA (PMID 20230807)
- Caffeine inhibits the reaction [1-Methyl-4-phenyl-1,2,3,6-tetrahydropyridine results in increased expression of COL1A1 mRNA] (PMID 20230807)
- [Nicotine co-treated with 1-Methyl-4-phenyl-1,2,3,6-tetrahydropyridine] results in increased expression of COL1A1 mRNA (PMID 20230807)
- Nicotine inhibits the reaction [1-Methyl-4-phenyl-1,2,3,6-tetrahydropyridine results in increased expression of COL1A1 mRNA] (PMID 20230807)
- [Nicotine co-treated with 1-Methyl-4-phenyl-1,2,3,6-tetrahydropyridine] results in increased expression of COL6A1 mRNA (PMID 20230807)
- Nicotine inhibits the reaction [1-Methyl-4-phenyl-1,2,3,6-tetrahydropyridine results in increased expression of COL6A1 mRNA] (PMID 20230807)
- [Caffeine co-treated with 1-Methyl-4-phenyl-1,2,3,6-tetrahydropyridine] results in increased expression of COQ8A mRNA (PMID 20230807)
- Caffeine inhibits the reaction [1-Methyl-4-phenyl-1,2,3,6-tetrahydropyridine results in decreased expression of COQ8A mRNA] (PMID 20230807)
- Levodopa inhibits the reaction [1-Methyl-4-phenyl-1,2,3,6-tetrahydropyridine results in decreased expression of COX5A protein] (PMID 23562983)
- tetrakis(N-methyl-4-pyridiniumyl)porphine manganese(III) complex inhibits the reaction [1-Methyl-4-phenyl-1,2,3,6-tetrahydropyridine results in decreased expression of COX5A protein] (PMID 23562983)
- [Caffeine co-treated with 1-Methyl-4-phenyl-1,2,3,6-tetrahydropyridine] results in increased expression of COX7A2L mRNA (PMID 20230807)
- Caffeine inhibits the reaction [1-Methyl-4-phenyl-1,2,3,6-tetrahydropyridine results in decreased expression of COX7A2L mRNA] (PMID 20230807)
- [Nicotine co-treated with 1-Methyl-4-phenyl-1,2,3,6-tetrahydropyridine] results in decreased expression of COX7A2L mRNA (PMID 20230807)
- Nicotine inhibits the reaction [1-Methyl-4-phenyl-1,2,3,6-tetrahydropyridine results in decreased expression of COX7A2L mRNA] (PMID 20230807)
- [Caffeine co-treated with 1-Methyl-4-phenyl-1,2,3,6-tetrahydropyridine] results in increased expression of COX7C mRNA (PMID 20230807)
- Caffeine inhibits the reaction [1-Methyl-4-phenyl-1,2,3,6-tetrahydropyridine results in decreased expression of COX7C mRNA] (PMID 20230807)
- geraniol inhibits the reaction [[Probenecid co-treated with 1-Methyl-4-phenyl-1,2,3,6-tetrahydropyridine] results in increased expression of COX7C mRNA] (PMID 24768735)
- [Nicotine co-treated with 1-Methyl-4-phenyl-1,2,3,6-tetrahydropyridine] results in increased expression of COX7C mRNA (PMID 20230807)
- Nicotine inhibits the reaction [1-Methyl-4-phenyl-1,2,3,6-tetrahydropyridine results in decreased expression of COX7C mRNA] (PMID 20230807)
- [Probenecid co-treated with 1-Methyl-4-phenyl-1,2,3,6-tetrahydropyridine] results in increased expression of COX7C mRNA (PMID 24768735)
- CSF3 protein inhibits the reaction [1-Methyl-4-phenyl-1,2,3,6-tetrahydropyridine results in decreased expression of MTA1 protein] (PMID 27044752)
- CSF3 protein inhibits the reaction [1-Methyl-4-phenyl-1,2,3,6-tetrahydropyridine results in decreased expression of TH protein] (PMID 27044752)
- [Caffeine co-treated with 1-Methyl-4-phenyl-1,2,3,6-tetrahydropyridine] results in increased expression of CST3 mRNA (PMID 20230807)
- Caffeine inhibits the reaction [1-Methyl-4-phenyl-1,2,3,6-tetrahydropyridine results in decreased expression of CST3 mRNA] (PMID 20230807)
- [Nicotine co-treated with 1-Methyl-4-phenyl-1,2,3,6-tetrahydropyridine] results in decreased expression of CST3 mRNA (PMID 20230807)
- Nicotine inhibits the reaction [1-Methyl-4-phenyl-1,2,3,6-tetrahydropyridine results in decreased expression of CST3 mRNA] (PMID 20230807)
- [Caffeine co-treated with 1-Methyl-4-phenyl-1,2,3,6-tetrahydropyridine] results in increased expression of CTSB mRNA (PMID 20230807)
- Caffeine inhibits the reaction [1-Methyl-4-phenyl-1,2,3,6-tetrahydropyridine results in increased expression of CTSB mRNA] (PMID 20230807)
- [Nicotine co-treated with 1-Methyl-4-phenyl-1,2,3,6-tetrahydropyridine] results in increased expression of CTSB mRNA (PMID 20230807)
- Nicotine inhibits the reaction [1-Methyl-4-phenyl-1,2,3,6-tetrahydropyridine results in increased expression of CTSB mRNA] (PMID 20230807)
- [Caffeine co-treated with 1-Methyl-4-phenyl-1,2,3,6-tetrahydropyridine] results in increased expression of CTSL mRNA (PMID 20230807)
- Caffeine inhibits the reaction [1-Methyl-4-phenyl-1,2,3,6-tetrahydropyridine results in increased expression of CTSL mRNA] (PMID 20230807)
- [Nicotine co-treated with 1-Methyl-4-phenyl-1,2,3,6-tetrahydropyridine] results in decreased expression of CTSL mRNA (PMID 20230807)
- Nicotine inhibits the reaction [1-Methyl-4-phenyl-1,2,3,6-tetrahydropyridine results in increased expression of CTSL mRNA] (PMID 20230807)
- geraniol inhibits the reaction [[Probenecid co-treated with 1-Methyl-4-phenyl-1,2,3,6-tetrahydropyridine] results in increased expression of CYC1 protein] (PMID 24768735)
- [Probenecid co-treated with 1-Methyl-4-phenyl-1,2,3,6-tetrahydropyridine] results in increased expression of CYC1 protein (PMID 24768735)
- [Nicotine co-treated with 1-Methyl-4-phenyl-1,2,3,6-tetrahydropyridine] results in increased expression of CYP11A1 mRNA (PMID 20230807)
- Nicotine inhibits the reaction [1-Methyl-4-phenyl-1,2,3,6-tetrahydropyridine results in decreased expression of CYP11A1 mRNA] (PMID 20230807)
- Ketoconazole inhibits the reaction [Nicotine inhibits the reaction [1-Methyl-4-phenyl-1,2,3,6-tetrahydropyridine results in decreased expression of CYP2D22 mRNA]] (PMID 19594327)
- Ketoconazole inhibits the reaction [Nicotine inhibits the reaction [1-Methyl-4-phenyl-1,2,3,6-tetrahydropyridine results in decreased expression of CYP2D22 protein]] (PMID 19594327)
- Ketoconazole promotes the reaction [1-Methyl-4-phenyl-1,2,3,6-tetrahydropyridine results in decreased expression of CYP2D22 mRNA] (PMID 19594327)
- Ketoconazole promotes the reaction [1-Methyl-4-phenyl-1,2,3,6-tetrahydropyridine results in decreased expression of CYP2D22 protein] (PMID 19594327)
- Nicotine inhibits the reaction [1-Methyl-4-phenyl-1,2,3,6-tetrahydropyridine results in decreased expression of CYP2D22 mRNA] (PMID 19594327)
- Nicotine inhibits the reaction [1-Methyl-4-phenyl-1,2,3,6-tetrahydropyridine results in decreased expression of CYP2D22 protein] (PMID 19594327)
- [Caffeine co-treated with 1-Methyl-4-phenyl-1,2,3,6-tetrahydropyridine] results in increased expression of DCXR mRNA (PMID 20230807)
- Caffeine inhibits the reaction [1-Methyl-4-phenyl-1,2,3,6-tetrahydropyridine results in decreased expression of DCXR mRNA] (PMID 20230807)
- Nicotine inhibits the reaction [1-Methyl-4-phenyl-1,2,3,6-tetrahydropyridine results in increased expression of DDIT3 protein] (PMID 28082123)
- tetrakis(N-methyl-4-pyridiniumyl)porphine manganese(III) complex inhibits the reaction [1-Methyl-4-phenyl-1,2,3,6-tetrahydropyridine results in increased expression of DLST protein] (PMID 23562983)
- [Caffeine co-treated with 1-Methyl-4-phenyl-1,2,3,6-tetrahydropyridine] results in increased expression of DNAJA1 mRNA (PMID 20230807)
- Caffeine inhibits the reaction [1-Methyl-4-phenyl-1,2,3,6-tetrahydropyridine results in increased expression of DNAJA1 mRNA] (PMID 20230807)
- [Nicotine co-treated with 1-Methyl-4-phenyl-1,2,3,6-tetrahydropyridine] results in increased expression of DNAJA1 mRNA (PMID 20230807)
- Nicotine inhibits the reaction [1-Methyl-4-phenyl-1,2,3,6-tetrahydropyridine results in increased expression of DNAJA1 mRNA] (PMID 20230807)
- [Caffeine co-treated with 1-Methyl-4-phenyl-1,2,3,6-tetrahydropyridine] results in decreased expression of DNAJB9 mRNA (PMID 20230807)
- Caffeine inhibits the reaction [1-Methyl-4-phenyl-1,2,3,6-tetrahydropyridine results in increased expression of DNAJB9 mRNA] (PMID 20230807)
- [Nicotine co-treated with 1-Methyl-4-phenyl-1,2,3,6-tetrahydropyridine] results in increased expression of DNAJB9 mRNA (PMID 20230807)
- Nicotine inhibits the reaction [1-Methyl-4-phenyl-1,2,3,6-tetrahydropyridine results in increased expression of DNAJB9 mRNA] (PMID 20230807)
- [Caffeine co-treated with 1-Methyl-4-phenyl-1,2,3,6-tetrahydropyridine] results in increased expression of DPP4 mRNA (PMID 20230807)
- Caffeine inhibits the reaction [1-Methyl-4-phenyl-1,2,3,6-tetrahydropyridine results in increased expression of DPP4 mRNA] (PMID 20230807)
- [Nicotine co-treated with 1-Methyl-4-phenyl-1,2,3,6-tetrahydropyridine] results in increased expression of DPP4 mRNA (PMID 20230807)
- Nicotine inhibits the reaction [1-Methyl-4-phenyl-1,2,3,6-tetrahydropyridine results in increased expression of DPP4 mRNA] (PMID 20230807)
- Levodopa inhibits the reaction [1-Methyl-4-phenyl-1,2,3,6-tetrahydropyridine results in decreased expression of DPYSL2 protein] (PMID 23562983)
- [Caffeine co-treated with 1-Methyl-4-phenyl-1,2,3,6-tetrahydropyridine] results in increased expression of ECM1 mRNA (PMID 20230807)
- Caffeine inhibits the reaction [1-Methyl-4-phenyl-1,2,3,6-tetrahydropyridine results in decreased expression of ECM1 mRNA] (PMID 20230807)
- [Nicotine co-treated with 1-Methyl-4-phenyl-1,2,3,6-tetrahydropyridine] results in decreased expression of ECM1 mRNA (PMID 20230807)
- Nicotine promotes the reaction [1-Methyl-4-phenyl-1,2,3,6-tetrahydropyridine results in decreased expression of ECM1 mRNA] (PMID 20230807)
- [Caffeine co-treated with 1-Methyl-4-phenyl-1,2,3,6-tetrahydropyridine] results in increased expression of EEF1A1 mRNA (PMID 20230807)
- Caffeine inhibits the reaction [1-Methyl-4-phenyl-1,2,3,6-tetrahydropyridine results in increased expression of EEF1A1 mRNA] (PMID 20230807)
- [Caffeine co-treated with 1-Methyl-4-phenyl-1,2,3,6-tetrahydropyridine] results in increased expression of EEF2 mRNA (PMID 20230807)
- Caffeine inhibits the reaction [1-Methyl-4-phenyl-1,2,3,6-tetrahydropyridine results in increased expression of EEF2 mRNA] (PMID 20230807)
- [Caffeine co-treated with 1-Methyl-4-phenyl-1,2,3,6-tetrahydropyridine] results in increased expression of EFNA1 mRNA (PMID 20230807)
- Caffeine inhibits the reaction [1-Methyl-4-phenyl-1,2,3,6-tetrahydropyridine results in decreased expression of EFNA1 mRNA] (PMID 20230807)
- [Caffeine co-treated with 1-Methyl-4-phenyl-1,2,3,6-tetrahydropyridine] results in increased expression of EFNB3 mRNA (PMID 20230807)
- Caffeine inhibits the reaction [1-Methyl-4-phenyl-1,2,3,6-tetrahydropyridine results in increased expression of EFNB3 mRNA] (PMID 20230807)
- [Nicotine co-treated with 1-Methyl-4-phenyl-1,2,3,6-tetrahydropyridine] results in decreased expression of EFNB3 mRNA (PMID 20230807)
- Nicotine inhibits the reaction [1-Methyl-4-phenyl-1,2,3,6-tetrahydropyridine results in increased expression of EFNB3 mRNA] (PMID 20230807)
- [Nicotine co-treated with 1-Methyl-4-phenyl-1,2,3,6-tetrahydropyridine] results in decreased expression of EGR1 mRNA (PMID 20230807)
- Nicotine inhibits the reaction [1-Methyl-4-phenyl-1,2,3,6-tetrahydropyridine results in decreased expression of EGR1 mRNA] (PMID 20230807)
- [Nicotine co-treated with 1-Methyl-4-phenyl-1,2,3,6-tetrahydropyridine] results in decreased expression of EIF2B4 mRNA (PMID 20230807)
- Nicotine inhibits the reaction [1-Methyl-4-phenyl-1,2,3,6-tetrahydropyridine results in decreased expression of EIF2B4 mRNA] (PMID 20230807)
- Caffeine affects the reaction [1-Methyl-4-phenyl-1,2,3,6-tetrahydropyridine results in decreased expression of EIF4E mRNA] (PMID 20230807)
- [Caffeine co-treated with 1-Methyl-4-phenyl-1,2,3,6-tetrahydropyridine] results in decreased expression of EIF4E mRNA (PMID 20230807)
- Nicotine affects the reaction [1-Methyl-4-phenyl-1,2,3,6-tetrahydropyridine results in decreased expression of EIF4E mRNA] (PMID 20230807)
- [Nicotine co-treated with 1-Methyl-4-phenyl-1,2,3,6-tetrahydropyridine] results in decreased expression of EIF4E mRNA (PMID 20230807)
- [Caffeine co-treated with 1-Methyl-4-phenyl-1,2,3,6-tetrahydropyridine] results in increased expression of EIF5 mRNA (PMID 20230807)
- Caffeine inhibits the reaction [1-Methyl-4-phenyl-1,2,3,6-tetrahydropyridine results in increased expression of EIF5 mRNA] (PMID 20230807)
- [Nicotine co-treated with 1-Methyl-4-phenyl-1,2,3,6-tetrahydropyridine] results in decreased expression of EIF5 mRNA (PMID 20230807)
- Nicotine inhibits the reaction [1-Methyl-4-phenyl-1,2,3,6-tetrahydropyridine results in increased expression of EIF5 mRNA] (PMID 20230807)
- [EN1 protein co-treated with EN2 protein] inhibits the reaction [1-Methyl-4-phenyl-1,2,3,6-tetrahydropyridine results in decreased abundance of Dopamine] (PMID 21892157)
- [EN1 protein co-treated with EN2 protein] results in decreased susceptibility to 1-Methyl-4-phenyl-1,2,3,6-tetrahydropyridine (PMID 21892157)
- NDUFS1 mutant form inhibits the reaction [[EN1 protein co-treated with EN2 protein] inhibits the reaction [1-Methyl-4-phenyl-1,2,3,6-tetrahydropyridine results in decreased abundance of Dopamine]] (PMID 21892157)
- NDUFS1 mutant form inhibits the reaction [[EN1 protein co-treated with EN2 protein] results in decreased susceptibility to 1-Methyl-4-phenyl-1,2,3,6-tetrahydropyridine] (PMID 21892157)
- [Caffeine co-treated with 1-Methyl-4-phenyl-1,2,3,6-tetrahydropyridine] results in decreased expression of ENO1 mRNA (PMID 20230807)
- Caffeine inhibits the reaction [1-Methyl-4-phenyl-1,2,3,6-tetrahydropyridine results in decreased expression of ENO1 mRNA] (PMID 20230807)
- Minocycline inhibits the reaction [1-Methyl-4-phenyl-1,2,3,6-tetrahydropyridine results in increased expression of ENO1 protein] (PMID 23562983)
- [Nicotine co-treated with 1-Methyl-4-phenyl-1,2,3,6-tetrahydropyridine] results in decreased expression of ENO1 mRNA (PMID 20230807)
- Nicotine inhibits the reaction [1-Methyl-4-phenyl-1,2,3,6-tetrahydropyridine results in decreased expression of ENO1 mRNA] (PMID 20230807)
- tetrakis(N-methyl-4-pyridiniumyl)porphine manganese(III) complex inhibits the reaction [1-Methyl-4-phenyl-1,2,3,6-tetrahydropyridine results in increased expression of ENO1 protein] (PMID 23562983)
- [3,4-dihydroxybenzoate co-treated with 1-Methyl-4-phenyl-1,2,3,6-tetrahydropyridine] results in increased expression of EPAS1 mRNA (PMID 19679656)
- [Caffeine co-treated with 1-Methyl-4-phenyl-1,2,3,6-tetrahydropyridine] results in increased expression of ERN1 mRNA (PMID 20230807)
- Caffeine promotes the reaction [1-Methyl-4-phenyl-1,2,3,6-tetrahydropyridine results in increased expression of ERN1 mRNA] (PMID 20230807)
- Nicotine affects the reaction [1-Methyl-4-phenyl-1,2,3,6-tetrahydropyridine results in increased expression of ERN1 mRNA] (PMID 20230807)
- [Nicotine co-treated with 1-Methyl-4-phenyl-1,2,3,6-tetrahydropyridine] results in increased expression of ERN1 mRNA (PMID 20230807)
- [Caffeine co-treated with 1-Methyl-4-phenyl-1,2,3,6-tetrahydropyridine] results in increased expression of ERP44 mRNA (PMID 20230807)
- Caffeine inhibits the reaction [1-Methyl-4-phenyl-1,2,3,6-tetrahydropyridine results in increased expression of ERP44 mRNA] (PMID 20230807)
- [Nicotine co-treated with 1-Methyl-4-phenyl-1,2,3,6-tetrahydropyridine] results in decreased expression of ERP44 mRNA (PMID 20230807)
- Nicotine inhibits the reaction [1-Methyl-4-phenyl-1,2,3,6-tetrahydropyridine results in increased expression of ERP44 mRNA] (PMID 20230807)
- [Nicotine co-treated with 1-Methyl-4-phenyl-1,2,3,6-tetrahydropyridine] results in decreased expression of ETFA mRNA (PMID 20230807)
- Nicotine inhibits the reaction [1-Methyl-4-phenyl-1,2,3,6-tetrahydropyridine results in decreased expression of ETFA mRNA] (PMID 20230807)
- [Caffeine co-treated with 1-Methyl-4-phenyl-1,2,3,6-tetrahydropyridine] results in increased expression of EZR mRNA (PMID 20230807)
- Caffeine inhibits the reaction [1-Methyl-4-phenyl-1,2,3,6-tetrahydropyridine results in decreased expression of EZR mRNA] (PMID 20230807)
- [Nicotine co-treated with 1-Methyl-4-phenyl-1,2,3,6-tetrahydropyridine] results in decreased expression of EZR mRNA (PMID 20230807)
- Nicotine inhibits the reaction [1-Methyl-4-phenyl-1,2,3,6-tetrahydropyridine results in decreased expression of EZR mRNA] (PMID 20230807)
- [1-Methyl-4-phenyl-1,2,3,6-tetrahydropyridine co-treated with Probenecid] results in increased expression of FADD mRNA (PMID 25406165)
- [1-Methyl-4-phenyl-1,2,3,6-tetrahydropyridine co-treated with Probenecid] results in increased expression of FASL mRNA (PMID 25406165)
- [Caffeine co-treated with 1-Methyl-4-phenyl-1,2,3,6-tetrahydropyridine] results in increased expression of FBXL12 mRNA (PMID 20230807)
- Caffeine inhibits the reaction [1-Methyl-4-phenyl-1,2,3,6-tetrahydropyridine results in decreased expression of FBXL12 mRNA] (PMID 20230807)
- [Nicotine co-treated with 1-Methyl-4-phenyl-1,2,3,6-tetrahydropyridine] results in decreased expression of FBXL12 mRNA (PMID 20230807)
- Nicotine inhibits the reaction [1-Methyl-4-phenyl-1,2,3,6-tetrahydropyridine results in decreased expression of FBXL12 mRNA] (PMID 20230807)
- FMC1 gene mutant form results in decreased susceptibility to 1-Methyl-4-phenyl-1,2,3,6-tetrahydropyridine (PMID 29371327)
- 3-Hydroxybutyric Acid inhibits the reaction [1-Methyl-4-phenyl-1,2,3,6-tetrahydropyridine results in decreased expression of FTH1 protein] (PMID 36435477)
- ferrostatin-1 inhibits the reaction [1-Methyl-4-phenyl-1,2,3,6-tetrahydropyridine results in decreased expression of FTH1 protein] (PMID 36435477)
- [Caffeine co-treated with 1-Methyl-4-phenyl-1,2,3,6-tetrahydropyridine] results in decreased expression of FYN mRNA (PMID 20230807)
- Caffeine inhibits the reaction [1-Methyl-4-phenyl-1,2,3,6-tetrahydropyridine results in decreased expression of FYN mRNA] (PMID 20230807)
- [Nicotine co-treated with 1-Methyl-4-phenyl-1,2,3,6-tetrahydropyridine] results in decreased expression of GAB1 mRNA (PMID 20230807)
- Nicotine inhibits the reaction [1-Methyl-4-phenyl-1,2,3,6-tetrahydropyridine results in increased expression of GAB1 mRNA] (PMID 20230807)
- [Caffeine co-treated with 1-Methyl-4-phenyl-1,2,3,6-tetrahydropyridine] results in increased expression of GALE mRNA (PMID 20230807)
- Caffeine promotes the reaction [1-Methyl-4-phenyl-1,2,3,6-tetrahydropyridine results in increased expression of GALE mRNA] (PMID 20230807)
- [Nicotine co-treated with Polylactic Acid-Polyglycolic Acid Copolymer] inhibits the reaction [1-Methyl-4-phenyl-1,2,3,6-tetrahydropyridine results in decreased expression of GAP43 mRNA] (PMID 23933227)
- [Nicotine co-treated with Polylactic Acid-Polyglycolic Acid Copolymer] inhibits the reaction [1-Methyl-4-phenyl-1,2,3,6-tetrahydropyridine results in decreased expression of GAP43 protein] (PMID 23933227)
- Nicotine inhibits the reaction [1-Methyl-4-phenyl-1,2,3,6-tetrahydropyridine results in decreased expression of GAP43 mRNA] (PMID 23933227)
- Nicotine inhibits the reaction [1-Methyl-4-phenyl-1,2,3,6-tetrahydropyridine results in decreased expression of GAP43 protein] (PMID 23933227)
- [Caffeine co-treated with 1-Methyl-4-phenyl-1,2,3,6-tetrahydropyridine] results in decreased expression of GAPDH mRNA (PMID 20230807)
- Caffeine inhibits the reaction [1-Methyl-4-phenyl-1,2,3,6-tetrahydropyridine results in decreased expression of GAPDH mRNA] (PMID 20230807)
- [Nicotine co-treated with 1-Methyl-4-phenyl-1,2,3,6-tetrahydropyridine] results in decreased expression of GAPDH mRNA (PMID 20230807)
- Nicotine inhibits the reaction [1-Methyl-4-phenyl-1,2,3,6-tetrahydropyridine results in decreased expression of GAPDH mRNA] (PMID 20230807)
- [Nicotine co-treated with 1-Methyl-4-phenyl-1,2,3,6-tetrahydropyridine] results in increased expression of GATA6 mRNA (PMID 20230807)
- Nicotine inhibits the reaction [1-Methyl-4-phenyl-1,2,3,6-tetrahydropyridine results in increased expression of GATA6 mRNA] (PMID 20230807)
- [Nicotine co-treated with 1-Methyl-4-phenyl-1,2,3,6-tetrahydropyridine] results in decreased expression of GCLC mRNA (PMID 20230807)
- Nicotine inhibits the reaction [1-Methyl-4-phenyl-1,2,3,6-tetrahydropyridine results in decreased expression of GCLC mRNA] (PMID 20230807)
- GDNF protein promotes the reaction [Sodium Benzoate inhibits the reaction [1-Methyl-4-phenyl-1,2,3,6-tetrahydropyridine results in decreased expression of TH protein]] (PMID 31119595)
- geraniol inhibits the reaction [1-Methyl-4-phenyl-1,2,3,6-tetrahydropyridine results in decreased expression of GDNF mRNA] (PMID 23943375)
- geraniol inhibits the reaction [1-Methyl-4-phenyl-1,2,3,6-tetrahydropyridine results in decreased expression of GDNF protein] (PMID 23943375)
- Sodium Benzoate inhibits the reaction [1-Methyl-4-phenyl-1,2,3,6-tetrahydropyridine results in decreased expression of GDNF protein] (PMID 31119595)
- Telmisartan inhibits the reaction [1-Methyl-4-phenyl-1,2,3,6-tetrahydropyridine results in decreased expression of GDNF mRNA] (PMID 23747572)
- Telmisartan inhibits the reaction [1-Methyl-4-phenyl-1,2,3,6-tetrahydropyridine results in decreased expression of GDNF protein] (PMID 23747572)
- [1-Methyl-4-phenyl-1,2,3,6-tetrahydropyridine co-treated with Probenecid] results in increased expression of GFAP protein (PMID 28807673)
- amentoflavone inhibits the reaction [1-Methyl-4-phenyl-1,2,3,6-tetrahydropyridine results in increased expression of GFAP protein] (PMID 28185818)
- benserazide, levodopa drug combination inhibits the reaction [1-Methyl-4-phenyl-1,2,3,6-tetrahydropyridine results in increased expression of GFAP protein] (PMID 28185818)
- CNB 001 inhibits the reaction [1-Methyl-4-phenyl-1,2,3,6-tetrahydropyridine results in increased expression of GFAP protein] (PMID 24995576)
- Dieldrin promotes the reaction [1-Methyl-4-phenyl-1,2,3,6-tetrahydropyridine results in increased expression of GFAP protein] (PMID 16809432)
- IGF1 protein inhibits the reaction [1-Methyl-4-phenyl-1,2,3,6-tetrahydropyridine results in increased expression of GFAP protein] (PMID 33035625)
- [Probenecid co-treated with 1-Methyl-4-phenyl-1,2,3,6-tetrahydropyridine] results in increased expression of GFAP protein (PMID 25064079)
- Telmisartan inhibits the reaction [1-Methyl-4-phenyl-1,2,3,6-tetrahydropyridine results in increased expression of GFAP protein] (PMID 23747572)
- Trehalose inhibits the reaction [[Probenecid co-treated with 1-Methyl-4-phenyl-1,2,3,6-tetrahydropyridine] results in decreased expression of GFAP protein] (PMID 25064079)
- Vincamine inhibits the reaction [1-Methyl-4-phenyl-1,2,3,6-tetrahydropyridine results in increased expression of GFAP protein] (PMID 38629493)
- Zonisamide inhibits the reaction [1-Methyl-4-phenyl-1,2,3,6-tetrahydropyridine results in increased expression of GFAP protein] (PMID 19199078)
